1,2-dihexadecanoyl-sn-glycerol 3-phosphate (cpd15524) in ModelSEED biochemistry

formula C35H68O8P, charge -1, mass 647.0

BiGG pa160

Formed in:
- H+ + Palmitoyl-ACP + 1-hexadecanoyl-sn-glycerol 3-phosphate <=> ACP + 1,2-dihexadecanoyl-sn-glycerol 3-phosphate (rxn08086, EC 2.3.1.51)
- H2O + CDP-1,2-dihexadecanoylglycerol <=> CMP + H+ + 1,2-dihexadecanoyl-sn-glycerol 3-phosphate (rxn08202, EC 3.6.1.26)
- H2O + cardiolipin tetrahexadecanoyl <=> 1,2-dihexadecanoyl-sn-glycerol 3-phosphate + Phosphatidylglycerol dihexadecanoyl (rxn08222)
- ATP + 1,2-Diacyl-sn-glycerol dihexadecanoyl <=> ADP + 1,2-dihexadecanoyl-sn-glycerol 3-phosphate (rxn08297, EC 2.7.1.107)
- H2O [inside] + ATP [inside] + 1,2-dihexadecanoyl-sn-glycerol 3-phosphate [inside] => ADP [inside] + Phosphate [inside] + H+ [inside] + 1,2-dihexadecanoyl-sn-glycerol 3-phosphate [outside] (rxn09056)
- Palmitoyl-CoA + 1-hexadecanoyl-sn-glycerol 3-phosphate <=> CoA + 1,2-dihexadecanoyl-sn-glycerol 3-phosphate (rxn10211, EC 2.3.1.51)
Consumed in:
- CTP + 1,2-dihexadecanoyl-sn-glycerol 3-phosphate <=> PPi + CDP-1,2-dihexadecanoylglycerol (rxn08309, EC 2.7.7.41)
- H2O + 1,2-dihexadecanoyl-sn-glycerol 3-phosphate <=> Phosphate + H+ + 1,2-Diacyl-sn-glycerol dihexadecanoyl (rxn09065, EC 3.1.3.4)
- H2O + 1,2-dihexadecanoyl-sn-glycerol 3-phosphate <=> H+ + Palmitate + 2-hexadecanoyl-sn-glycerol 3-phosphate (rxn09126, EC 3.1.1.32)
- H2O + 1,2-dihexadecanoyl-sn-glycerol 3-phosphate <=> H+ + Palmitate + 1-hexadecanoyl-sn-glycerol 3-phosphate (rxn09147, EC 3.1.1.4)